dps
Bacillus subtilis 168, DBTBS 4.1

Genes
Genes Synonyms Direction Genome position Function COG ID
dps ytkB - 3136238..3136675 COG0783P

Operon evidence: Northern blotting (0.5 kb transcript)
Reference: Antelmann H, et al. (1997), Lapidus A, et al. (1997)
Comments: A 1.2 kb transcript was also detected, which may have been a ytkA-dps transcript.

Promoters

Binding factor Regulation Location Absolute position Binding seq.(cis-element) Experimental evidence
SigB Promoter -41:+3 3136692..3136735 AAGAGGTTTTAGCGTACGATATTAAGGGTATACATAGTCATATA Antelmann H, et al. (1997): 2D-PAGE, NB PE DB
unknown Promoter -39:+6 3136702..3136746 TAAGGGTAAAAAAGAGGTTTTAGCGTACGATATTAAGGGTATACA Antelmann H, et al. (1997): 2D-PAGE, NB PE

Terminator

Terminator sequence Absolute position Position from stop codon Free energy [kcal/mol] Downstream of
GAACGGCCGGATGTCTTAAAAAAGACGTCCGGCTTTTCTTTTTGTATC
     >>>>>>>>>>>>    <<<<<<<<<<<<
3136194..3136221
17..44
-22.4
dps
